Neutrophil activation, Increased
Key event 1915, AOP-Wiki

Level of organisation: Cellular
Upstream events: Release, Cytokine
Downstream events: Platelet-neutrophil interactions, Increased

Part of:
- Endothelial cell dysfunction leading to thromboinflammation (AOP 412, as key event)